Relations of Homo sapiens REXO5 in Comparative Toxicogenomics Database, through Pathway Commons

REXO5 is affected by 17beta-hydroxy-5alpha-androstan-3-one [PMID 29581250]; N(alpha)-methyl-L-tryptophan [PMID 31054353]; N-Nitrosopyrrolidine [PMID 32234424]; acrolein [PMID 32699268]; alpha-pinene [PMID 32699268]; leflunomide [PMID 28988120]; ozone [PMID 32699268]; sodium arsenite [PMID 29301061]; sunitinib [PMID 31533062]; urethane [PMID 28818685]; volatile organic compound [PMID 32699268].